Organism: Pseudomonas aeruginosa PAO1
Source: PAMDB

Proteins
lactoylglutathione lyase aldoketomutase, methylglyoxalase; glyoxalase I (gloA3, PA5111); Lactoylglutathione lyase (gloA, PA3524); lactoylglutathione lyase glyoxalase I (gloA2, PA0710); probable hydroxyacylglutathione hydrolase probable glyoxalase II (PA1813); D-lactate dehydrogenase_ (ldhA, PA0927)

Metabolites
pyruvate; H2O; H+; (R)-lactate; S-lactoyl-glutathione; methylglyoxal; glutathione

Pathway: methylglyoxal degradation I (PWY-5386)